Reaction: dUTP [side 1] = dUTP [side 2]
Mass and charge balanced. Transport between compartments.

The same reaction in each source database:
- ModelSEED: dUTP [outside] = dUTP [inside]

Names: TRANS-RXNAVI-26378.ce.brachyexp.DUTP_DUTP

Source identifiers: ModelSEED rxn29334
MetaNetX MNXR178684
